Reaction: G10530 + H2O <=> N,6-O-Disulfo-D-glucosamine + D-Glucuronate
KEGG reaction R06143

Equation:
G10530 + H2O <=> N,6-O-Disulfo-D-glucosamine + D-Glucuronate

Compounds:
* H2O (C00001, H2O)
* D-Glucuronate (C00191, C6H10O7)
* N,6-O-Disulfo-D-glucosamine (C03789, C6H13NO11S2)

Enzymes:
* glucuronosyl-disulfoglucosamine glucuronidase (EC 3.2.1.56)

Comment:
* Same as: R04512
